Pathway figure: PI3K pathway inhibitors: potential prospects as adjuncts to vaccine immunotherapy for glioblastoma
Paper: PI3K pathway inhibitors: potential prospects as adjuncts to vaccine immunotherapy for glioblastoma. Taemin Oh, et al. Immunotherapy. ;6(6):737-753. PMC4580256, F2

Caption: (A) In a normal glioma cell with an intact PI3K pathway, T cells are able to bind antigenically and induce cellular apoptosis. (B) In a glioma cell with aberrant PI3K pathway signaling, PD-L1 expression is upregulated. This has two consequences: T cells bind through the PD-1 receptor and undergo apoptosis; and glioma cells secrete soluble factors (in red), which are taken up by monocytes. Monocytes secrete IL-10, which then upregulates PD-L1 expression on their cell surface. PD-1: Programmed death-1; PD-L1: Programmed death ligand-1.
